Organism: Saccharomyces cerevisiae S288C
Source: YHTP2008, clusters from affinity purification and mass spectrometry

Subunits:
BNI4
BUD14
CFT1
CFT2
FIP1
GIP3
GLC7
GLC8
MPE1
PAP1
PFS2
PTA1
PTI1
REF2
RNA14
RPL6B
SDS22
SSU72
SWD2
YOR179C
YSH1
YTH1

Related known complex: Serine/threonine phoshpoprotein phosphatase; Nuclear processing complexes; pre mRNA polyadenylation factor PFI; pre mRNA3'-end processing factor CFII; cytoplasmic ribosomal large subunit; Bud14p-Glc7p complex

Complex: High-throughput cluster 11